MNXR143786: zeaxanthin-beta-D-glucoside glucosyltransferase

Reaction: UDP + H(+) + zeaxanthin bis(beta-D-glucoside) = zeaxanthin-beta-D-glucoside + UDP-alpha-D-glucose
Mass and charge balanced.
Compounds:
- UDP (MNXM1102128; chebi:58223), C9H11N2O12P2, charge -3, SMILES O=C1C=CN([C@@H]2O[C@H](COP(=O)([O-])OP(=O)([O-])[O-])[C@@H](O)[C@H]2O)C(=O)N1
- H(+) (MNXM1; mnx:PROTON), H, charge 1, SMILES [H+]
- zeaxanthin bis(beta-D-glucoside) (MNXM735723; chebi:63067), C52H76O12, charge 0, SMILES CC1=C(/C=C/C(C)=C/C=C/C(C)=C/C=C/C=C(C)/C=C/C=C(C)/C=C/C2=C(C)C[C@@H](O[C@@H]3O[C@H](CO)[C@@H](O)[C@H](O)[C@H]3O)CC2(C)C)C(C)(C)C[C@H](O[C@@H]2O[C@H](CO)[C@@H](O)[C@H](O)[C@H]2O)C1
- zeaxanthin-beta-D-glucoside (MNXM13276; metacycM:CPD-11470), C46H66O7, charge 0, SMILES CC1=C(/C=C/C(C)=C/C=C/C(C)=C/C=C/C=C(C)/C=C/C=C(C)/C=C/C2=C(C)C[C@@H](O[C@@H]3O[C@H](CO)[C@@H](O)[C@H](O)[C@H]3O)CC2(C)C)C(C)(C)C[C@H](O)C1
- UDP-alpha-D-glucose (MNXM1364019; chebi:58885), C15H22N2O17P2, charge -2, SMILES O=C1C=CN([C@@H]2O[C@H](COP(=O)([O-])OP(=O)([O-])O[C@H]3O[C@H](CO)[C@@H](O)[C@H](O)[C@H]3O)[C@@H](O)[C@H]2O)C(=O)N1
EC numbers: 2.4.1.276 (zeaxanthin glucosyltransferase)

The same reaction in each source database:
- MetaCyc RXN-10673 (zeaxanthin-beta-D-glucoside glucosyltransferase): UDP-alpha-D-glucose + zeaxanthin-beta-D-glucoside => H+ + zeaxanthin bis(beta-D-glucoside) + UDP
- ModelSEED rxn21028 (zeaxanthin-beta-D-glucoside glucosyltransferase; RXN-10673.c): zeaxanthin-beta-D-glucoside + UDP-GLUCOSE = UDP + Zeaxanthin diglucoside
- ModelSEED rxn21030 (zeaxanthin-beta-D-glucoside glucosyltransferase; RXN-10673.e): zeaxanthin-beta-D-glucoside + UDP-GLUCOSE = UDP + Zeaxanthin diglucoside
- ModelSEED rxn37026 (zeaxanthin-beta-D-glucoside glucosyltransferase; RXN-10673.c.metaexp.CPD-12575): UDP-glucose + zeaxanthin-beta-D-glucoside = UDP + Zeaxanthin diglucoside
- ModelSEED rxn37027 (zeaxanthin-beta-D-glucoside glucosyltransferase; RXN-10673.e.metaexp.CPD-12575): UDP-glucose + zeaxanthin-beta-D-glucoside = UDP + Zeaxanthin diglucoside
